MAF: pathway-derived functional interactions
Reactome functional interaction network. Organism: Homo sapiens.

- MAF acts on and is inhibited (-) by [activation, inhibition] HDAC3, YAP1, ZNF521.
- MAF inhibits (-) and is acted on by [activation, inhibition] ETS1.
- MAF is acted on by [activation, same complex, shared input] MYB.
- MAF is functionally linked, without direction, to [same complex, shared input] IRF4, NFATC1, NFATC2, NFATC3.
- MAF is functionally linked, without direction, to [same reaction] GATA3, JUNB, RB1, WWTR1.
- MAF is inhibited by (-) [inhibition, same complex, shared input] RUNX2.
- MAF is inhibited by (-) [inhibition] AR, CBFB.